Compound: Cerulenin
KEGG compound C12058

Properties
  Formula: C12H17NO3
  Exact mass: 223.1208
  Mol weight: 223.27

Cross-references
  CAS: 17397-89-6
  PubChem: 14213
  KNApSAcK: C00018711
  PDB-CCD: 1X9[PDBj]
  NIKKAJI: J9.098K
